phenylethyl acetate biosynthesis

Source: MetaCyc pathway diagram

Identifier: PWY-7075

Processes:
1. 2-phenylethanol + acetyl-CoA => phenylethyl acetate + coenzyme A
   catalysed by: Atf1p [membrane]; Atf2p [membrane]; 2-phenylethanol acetyltransferase
